EC 3.5.1.4: amidase (BRENDA) (part 8 of 8)
Reaction: a monocarboxylic acid amide + H2O = a monocarboxylate + NH3

Fu, L.; Li, X.; Xiao, X.; Xu, J. Purification and characterization of a thermostable aliphatic amidase from the hyperthermophilic archaeon Pyrococcus yayanosii CH1 (2014), Extremophiles, 18, 429-440.
Organisms: Pyrococcus yayanosii, Pyrococcus yayanosii CH1
Protein: PYCH_10400 (F8AEP0) [Pyrococcus yayanosii, Pyrococcus yayanosii CH1]
Substrates and products: acetamide + H2O -> acetate + NH3 [Pyrococcus yayanosii]; acrylamide + H2O -> acrylic acid + NH3 [Pyrococcus yayanosii, Pyrococcus yayanosii CH1]; formamide + H2O -> formate + NH3 (22.5% of the activity with acetamide) [Pyrococcus yayanosii, Pyrococcus yayanosii CH1]; hexanamide + H2O -> hexanoate + NH3 (38.7% of the activity with acetamide) [Pyrococcus yayanosii]; L-asparagine + H2O -> L-aspartate + NH3 (4.8% of the activity with acetamide) [Pyrococcus yayanosii, Pyrococcus yayanosii CH1]; L-glutamine + H2O -> L-glutamate + NH3 (73% of the activity with acetamide) [Pyrococcus yayanosii, Pyrococcus yayanosii CH1]; no activity with: urea, benzamide, pyrazinamide, nicotinamide, cinnamamide, salicylamide [Pyrococcus yayanosii, Pyrococcus yayanosii CH1]
Metals and ions: Mg2+ (10 mM, 1.15fold stimulation) [Pyrococcus yayanosii]
Inhibitors (-): acetone (25% (v/v), 69% inhibition) [Pyrococcus yayanosii]; Ca2+ (10 mM, 12% inhibition) [Pyrococcus yayanosii]; Co2+ (10 mM, 41% inhibition) [Pyrococcus yayanosii]; Cu2+ (10 mM, 69% inhibition) [Pyrococcus yayanosii]; ethanol (25% (v/v), 45% inhibition) [Pyrococcus yayanosii]; Fe3+ (10 mM, 68% inhibition) [Pyrococcus yayanosii]; Isopropanol (25% (v/v), 54% inhibition) [Pyrococcus yayanosii]; methanol (25% (v/v), 33% inhibition) [Pyrococcus yayanosii]; Ni2+ (10 mM, 31% inhibition) [Pyrococcus yayanosii]; Zn2+ (10 mM, 62% inhibition) [Pyrococcus yayanosii]
KM: 8.33 mM for acetamide (pH 7.6, 60°C) [Pyrococcus yayanosii]; 10.86 mM for Acrylamide (pH 7.6, 60°C) [Pyrococcus yayanosii]; 11.08 mM for hexanamide (pH 7.6, 60°C) [Pyrococcus yayanosii]; 15.92 mM for L-glutamine (pH 7.6, 60°C) [Pyrococcus yayanosii]
kcat: 333.3 s-1 for Acrylamide (pH 7.6, 60°C) [Pyrococcus yayanosii]; 721.7 s-1 for hexanamide (pH 7.6, 60°C) [Pyrococcus yayanosii]; 5051 s-1 for acetamide (pH 7.6, 60°C) [Pyrococcus yayanosii]; 7216 s-1 for L-glutamine (pH 7.6, 60°C) [Pyrococcus yayanosii]
kcat/KM: 30.69 mM-1 s-1 for Acrylamide (pH 7.6, 60°C) [Pyrococcus yayanosii]; 65.14 mM-1 s-1 for hexanamide (pH 7.6, 60°C) [Pyrococcus yayanosii]; 453.2 mM-1 s-1 for L-glutamine (pH 7.6, 60°C) [Pyrococcus yayanosii]; 606.3 mM-1 s-1 for acetamide (pH 7.6, 60°C) [Pyrococcus yayanosii]
Specific activity: 67 µmol/min/mg (acrylamide: pH 7.6, 60°C) [Pyrococcus yayanosii]; 143 µmol/min/mg (hexanamide: pH 7.6, 60°C) [Pyrococcus yayanosii]; 1000 µmol/min/mg (substrate: acetamide, pH 7.6, 60°C) [Pyrococcus yayanosii]; 1430 µmol/min/mg (L-glutamine: pH 7.6, 60°C) [Pyrococcus yayanosii]
Subunits: dimer (2 * 34000, SDS-PAGE) [Pyrococcus yayanosii]
Molecular weight: 34000 Da (2 * 34000, SDS-PAGE) [Pyrococcus yayanosii]; 70000 Da (gel filtration) [Pyrococcus yayanosii]
pH optimum: 6 (with acetamide as the substrate) [Pyrococcus yayanosii]
pH range: 3-8 (pH 3.0-5.0: about 50% of maximal activity, pH 8.0: about 65% of maximal activity) [Pyrococcus yayanosii]
Temperature optimum: 85 °C (with acetamide as the substrate) [Pyrococcus yayanosii]
Temperature range: 50-95 °C (50°C: 53% of maximal activity, 60°C: about 80% of maximal activity, 70°C: about 90% of maximal activity, 95°C: about 89% of maximal activity) [Pyrococcus yayanosii]
pH stability: 6 (2 h, stable) [Pyrococcus yayanosii]; 7 (120 min, over 60% of maximal activity is retained) [Pyrococcus yayanosii]; 8 (120 min, over 60% of maximal activity is retained) [Pyrococcus yayanosii]
Thermal stability: 80 °C (t1/2: 110 min) [Pyrococcus yayanosii]; 90 °C (t1/2: 40 min) [Pyrococcus yayanosii]
Storage: 4°C, the purified enzyme can be stored for longer than 6 months at in 50 mM phosphate buffer and 10% glycerol without any loss of activity [Pyrococcus yayanosii]
Cloning: overexpression in Escherichia coli C41 (DE3) [Pyrococcus yayanosii]
Names used: AmiE [Pyrococcus yayanosii]; PYCH_10400 (locus name) [Pyrococcus yayanosii]

Cilia, E.; Fabbri, A.; Uriani, M.; Scialdone, G.G., Ammendola, S. The signature amidase from Sulfolobus solfataricus belongs to the CX3C subgroup of enzymes cleaving both amides and nitriles. Ser195 and Cys145 are predicted to be the active site nucleophiles (2005), FEBS J., 272, 4716-4724.
Organisms: Saccharolobus solfataricus, Saccharolobus solfataricus P2
Protein: SSO2122 (P95896) [Saccharolobus solfataricus, Saccharolobus solfataricus P2]
Substrates and products: benzamide + H2O -> benzoate + NH3 [Saccharolobus solfataricus, Saccharolobus solfataricus P2]; cinnamamide + H2O -> cinnamic acid + NH3 [Saccharolobus solfataricus, Saccharolobus solfataricus P2]; isobutyramide + H2O -> isobutyrate + NH3 [Saccharolobus solfataricus, Saccharolobus solfataricus P2]; propionamide + H2O -> propionate + NH3 [Saccharolobus solfataricus, Saccharolobus solfataricus P2]
Inhibitors (-): phenylmethanesulfonyl fluoride (inhibits amide conversion more than 94% and completely suppresses nitrile hydrolysis) [Saccharolobus solfataricus]
KM: 0.000093 mM for Propionamide (85°C, pH not specified in the publication, mutant enzyme K96R) [Saccharolobus solfataricus]; 0.000099 mM for Isobutyramide (85°C, pH not specified in the publication, wild-type enzyme) [Saccharolobus solfataricus]; 0.000102 mM for Propionamide (85°C, pH not specified in the publication, wild-type enzyme) [Saccharolobus solfataricus]; 0.0002 mM for Isobutyramide (85°C, pH not specified in the publication, mutant enzyme K96R) [Saccharolobus solfataricus]; 0.000434 mM for cinnamamide (85°C, pH not specified in the publication, wild-type enzyme) [Saccharolobus solfataricus]; 0.000526 mM for cinnamamide (85°C, pH not specified in the publication, mutant enzyme K96R) [Saccharolobus solfataricus]; 0.000674 mM for Benzamide (85°C, pH not specified in the publication, wild-type enzyme) [Saccharolobus solfataricus]; 0.000723 mM for Benzamide (85°C, pH not specified in the publication, mutant enzyme K96R) [Saccharolobus solfataricus]
kcat: 160 s-1 for Propionamide (85°C, pH not specified in the publication, mutant enzyme K96R) [Saccharolobus solfataricus]; 160 s-1 for Isobutyramide (85°C, pH not specified in the publication, mutant enzyme K96R) [Saccharolobus solfataricus]; 175 s-1 for Isobutyramide (85°C, pH not specified in the publication, wild-type enzyme) [Saccharolobus solfataricus]; 181 s-1 for Propionamide (85°C, pH not specified in the publication, wild-type enzyme) [Saccharolobus solfataricus]; 769 s-1 for cinnamamide (85°C, pH not specified in the publication, wild-type enzyme) [Saccharolobus solfataricus]; 906 s-1 for cinnamamide (85°C, pH not specified in the publication, mutant enzyme K96R) [Saccharolobus solfataricus]; 1192 s-1 for Benzamide (85°C, pH not specified in the publication, wild-type enzyme) [Saccharolobus solfataricus]; 1246 s-1 for Benzamide (85°C, pH not specified in the publication, mutant enzyme K96R) [Saccharolobus solfataricus]
Specific activity: 1.18 µmol/min/mg (85°C, pH not specified in the publication, substrate: benzamide) [Saccharolobus solfataricus]
Variants: K96R (retains the ability to hydrolyse amides but hydrolyses nitriles more efficiently than the wild-type enzyme) [Saccharolobus solfataricus]
Thermal stability: 70 °C (enzyme remains active for about 6 days) [Saccharolobus solfataricus]; 95 °C (half-life: 5 h) [Saccharolobus solfataricus]
Cloning: expression in Escherichia coli [Saccharolobus solfataricus]
Names used: SsAH [Saccharolobus solfataricus]; SSO2122 (ordered locus name) [Saccharolobus solfataricus]

Sharma, M.; Sharma, N.N.; Bhalla, T.C. Purification studies on a thermo-active amidase of Geobacillus pallidus BTP-5x MTCC 9225 isolated from thermal springs of Tatapani (Himachal Pradesh) (2013), Appl. Biochem. Biotechnol., 169, 1-14.
Organisms: Aeribacillus pallidus, Aeribacillus pallidus BTP-5x MTCC 9225
Protein: isolated from thermal springs of Tatapani (Himachal Pradesh) [Aeribacillus pallidus, Aeribacillus pallidus BTP-5x MTCC 9225]
Substrates and products: acetamide + H2O -> acetate + NH3 (high activity) [Aeribacillus pallidus, Aeribacillus pallidus BTP-5x MTCC 9225]; acrylamide + H2O -> acrylate + NH3 [Aeribacillus pallidus, Aeribacillus pallidus BTP-5x MTCC 9225]; formamide + H2O -> formate + NH3 [Aeribacillus pallidus, Aeribacillus pallidus BTP-5x MTCC 9225]; lactamide + H2O -> lactate + NH3 [Aeribacillus pallidus]; the enzyme preferentially hydrolyzes small aliphatic amides and has a narrow substrate spectrum, overview. Poor activity with methacrylamide, N-methyl acetamide, cyanoacetamide, and butyramide. No activity with thioacetamide, trimethylacetamide, N-ethylacetamide, dimethylformamide, nicotinamide, and benzamide [Aeribacillus pallidus, Aeribacillus pallidus BTP-5x MTCC 9225]; propionamide + H2O -> propionate + NH3 (best substrate) [Aeribacillus pallidus, Aeribacillus pallidus BTP-5x MTCC 9225]
Metals and ions: no metalloenzyme, no effect on enzyme activity by Fe2+, Mn2+, Mg2+, and Ca2+ [Aeribacillus pallidus]
Activators (+): 8-hydroxyquinoline (18% activation aat 1 mM) [Aeribacillus pallidus]; hydroxylamine (11% activation aat 1 mM) [Aeribacillus pallidus]
Inhibitors (-): 2-mercaptoethanol (9% inhibition at 1 mM) [Aeribacillus pallidus]; Ag+ (complete inhibition at 1 mM) [Aeribacillus pallidus]; Cd2+ (98% inhibition at 1 mM) [Aeribacillus pallidus]; Co2+ (52% inhibition at 1 mM) [Aeribacillus pallidus]; Cu2+ (complete inhibition at 1 mM) [Aeribacillus pallidus]; Hg2+ (complete inhibition at 1 mM) [Aeribacillus pallidus]; L-ascorbic acid (19% inhibition at 1 mM) [Aeribacillus pallidus]; the enzyme shows resistance to metal chelating agents EDTA, 8-hydroxyquinoline, and sodium azide and is not inhibited by DTT and PMSF or by ammonium persulfate [Aeribacillus pallidus]; phenyl hydrazine (complete inhibition at 1 mM) [Aeribacillus pallidus]; Urea (47% inhibition at 1 mM) [Aeribacillus pallidus]
KM: 10.54 mM for Acrylamide (pH 8.0, 50°C) [Aeribacillus pallidus]
kcat: 0.0715 s-1 for Acrylamide (pH 8.0, 50°C) [Aeribacillus pallidus]
Specific activity: 30.49 µmol/min/mg (purified native enzyme, pH 8.0, 50°C) [Aeribacillus pallidus]
Function: acysteine residue is involved in catalysis [Aeribacillus pallidus]
Subunits: homotetramer (4 * 38500, SDS-PAGE, 4 * 38400, about, sequence calculation) [Aeribacillus pallidus]
Molecular weight: 38400 Da (4 * 38500, SDS-PAGE, 4 * 38400, about, sequence calculation) [Aeribacillus pallidus]; 38500 Da (4 * 38500, SDS-PAGE, 4 * 38400, about, sequence calculation) [Aeribacillus pallidus]; 158000 Da (native PAGE) [Aeribacillus pallidus]
pH optimum: 8.2-8.3 (broad optimum of pH 6.0-9.0) [Aeribacillus pallidus]
pH range: 4-10.5 (activity range) [Aeribacillus pallidus]
Temperature optimum: 60 °C (broad optimum of 45-70°C) [Aeribacillus pallidus]
Temperature range: 30-70 °C (activity range) [Aeribacillus pallidus]
pI: 5.38 (sequence calculation) [Aeribacillus pallidus]
Thermal stability: the multimeric nature of the holozyme as a tetramer contributes to protection of the enzyme against thermal denaturation [Aeribacillus pallidus]; 50-55 °C (purified enzyme, stable up to 6 h at 50°C, with a t1/2 of 7 h at 55°C) [Aeribacillus pallidus]; 60 °C (purified enzyme, pH 8.0, the activity decreases rapidly after 4 h) [Aeribacillus pallidus]
Cloning: DNA and amino acid sequence determination and analysis, cloning in Escherichia coli strain DH5alpha, sequence comparison [Aeribacillus pallidus]
Purification: native enzyme 6.2fold to apparent homogeneity by anion exchange chromatography and gel filtration [Aeribacillus pallidus]

Ma, Y.; Xu, W.; Zhang, J.; Zhang, S.; Hong, K.; Deng, Z.; Sun, Y. Nitrilase superfamily aryl acylamidase from the halotolerant mangrove Streptomyces sp. 211726 (2014), Appl. Microbiol. Biotechnol., 98, 8583-8590.
Organisms: Streptomyces sp., Streptomyces sp. 211726
Protein: A0A088BHP3 (gene azl13) [Streptomyces sp., Streptomyces sp. 211726]
Natural substrates and products: 4-guanidinobutyramide + H2O -> ? (probably the natural substrate) [Streptomyces sp.]
Substrates and products: 2',6'-dimethylacetanilide + H2O -> 2,6-dimethylaniline + acetate [Streptomyces sp.]; 3',4'-dichloropropionanilide + H2O -> 3,4-dichloroaniline + propanoate [Streptomyces sp.]; 4'-methylacetanilide + H2O -> 4-methylaniline + acetate [Streptomyces sp.]; 4-guanidinobutyramide + H2O -> ? (best substrate) [Streptomyces sp.]; acetamide + H2O -> acetate + NH3 [Streptomyces sp.]; benzamide + H2O -> benzoate + NH3 [Streptomyces sp.]; isobutyramide + H2O -> isobutyrate + NH3 [Streptomyces sp.]; isonicotinamide + H2O -> isonicotinate + NH3 [Streptomyces sp.]; substrate specificity, overview. The recombinant enzyme displays an unusually wide substrate spectrum. It is moderately active on short-chain aliphatic amides and weakly active hydrolyzing aromatic and heterocyclic amides. Recombinant His6-tagged enzyme Azl13 also catalyzes acyl transfer to hydroxylamine from acetamide or the herbicide propanil. The enzyme also shows aryl acylamide hydrolase activity, EC 3.5.1.13, and hydroxylamine acyl transferase activity, EC 2.3.1.56. No activity with L-glutamine and L-asparagine [Streptomyces sp.]; nicotinamide + H2O -> nicotinate + NH3 (reaction of EC 3.5.1.19, nicotinamidase) [Streptomyces sp.]; propionamide + H2O -> propionate + NH3 [Streptomyces sp.]; pyrazinamide + H2O -> pyrazinate + NH3 [Streptomyces sp.]
Metals and ions: no requirement for metal ions [Streptomyces sp.]
Activators (+): no effect by EDTA, 8-hydroxyquinoline, and 2-mercaptoethanol [Streptomyces sp.]; PMSF (slight activation at 1 mM) [Streptomyces sp.]
Inhibitors (-): Ag+ (complete inhibition at 1 mM) [Streptomyces sp.]; Cd2+ (complete inhibition at 1 mM) [Streptomyces sp.]; Cu2+ (complete inhibition at 1 mM) [Streptomyces sp.]; Hg2+ (complete inhibition at 1 mM) [Streptomyces sp.]; no effect by EDTA, 8-hydroxyquinoline, and 2-mercaptoethanol [Streptomyces sp.]
KM: 2.3 mM for 4-Guanidinobutyramide (pH 8.0, 35°C, recombinant enzyme) [Streptomyces sp.]; 39.4 mM for acetamide (pH 8.0, 35°C, recombinant enzyme) [Streptomyces sp.]; 45.1 mM for Propionamide (pH 8.0, 35°C, recombinant enzyme) [Streptomyces sp.]; 135.6 mM for nicotinamide (pH 8.0, 35°C, recombinant enzyme) [Streptomyces sp.]
kcat: 5.6 s-1 for nicotinamide (pH 8.0, 35°C, recombinant enzyme) [Streptomyces sp.]; 28.6 s-1 for Propionamide (pH 8.0, 35°C, recombinant enzyme) [Streptomyces sp.]; 29.9 s-1 for acetamide (pH 8.0, 35°C, recombinant enzyme) [Streptomyces sp.]; 55.6 s-1 for 4-Guanidinobutyramide (pH 8.0, 35°C, recombinant enzyme) [Streptomyces sp.]
kcat/KM: 0.034 mM-1 s-1 for Benzamide (pH 8.0, 35°C, recombinant enzyme) [Streptomyces sp.]; 0.042 mM-1 s-1 for nicotinamide (pH 8.0, 35°C, recombinant enzyme) [Streptomyces sp.]; 0.64 mM-1 s-1 for Propionamide (pH 8.0, 35°C, recombinant enzyme) [Streptomyces sp.]; 0.76 mM-1 s-1 for acetamide (pH 8.0, 35°C, recombinant enzyme) [Streptomyces sp.]; 24.17 mM-1 s-1 for 4-Guanidinobutyramide (pH 8.0, 35°C, recombinant enzyme) [Streptomyces sp.]
Specific activity: 0.55 µmol/min/mg (recombinant purified His-tagged enzyme, pH 8.0, 35°C, substrate 3',4'-dichloropropionanilide) [Streptomyces sp.]; 0.69 µmol/min/mg (recombinant purified His-tagged enzyme, pH 8.0, 35°C, substrate 2',6'-dimethylacetanilide) [Streptomyces sp.]; 0.87 µmol/min/mg (recombinant purified His-tagged enzyme, pH 8.0, 35°C, substrate 4'-methylacetanilide) [Streptomyces sp.]
Function: evolution (the enzyme belongs to the nitrilase superfamily, subfamily in branch 13. The enzyme contains highly conserved E41-K107-C141 catalytic triad which is typical for nitrilase superfamily amidases) [Streptomyces sp.]
Source tissue: halotolerant organism from mangrove swamps [Streptomyces sp.]
Variants: C141A (site-directed mutagenesis, inactive mutant) [Streptomyces sp.]; E41A (site-directed mutagenesis, inactive mutant) [Streptomyces sp.]; K107A (site-directed mutagenesis, inactive mutant) [Streptomyces sp.]
Subunits: x * 31000, recombinant His-tagged enzyme, SDS-PAGE [Streptomyces sp.]
Molecular weight: 31000 Da (x * 31000, recombinant His-tagged enzyme, SDS-PAGE) [Streptomyces sp.]
pH optimum: 8 [Streptomyces sp.]
pH range: 5.5-10 (activity range) [Streptomyces sp.]
Temperature optimum: 40 °C [Streptomyces sp.]
Temperature range: 15-60 °C (activity range) [Streptomyces sp.]
pH stability: 4.5-10 (purified His6-tagged enzyme, over 50% activity remaining within this range after 1 h) [Streptomyces sp.]
Thermal stability: 40 °C (purified His6-tagged enzyme, pH 8.0, stable at for 1 h) [Streptomyces sp.]; 45-50 °C (purified His6-tagged enzyme, pH 8.0, 1 h, 50% activity remaining) [Streptomyces sp.]; 60 °C (purified His6-tagged enzyme, pH 8.0, 1 h, inactivation) [Streptomyces sp.]
Cloning: gene azl13, DNA and amino acid sequence determination and analysis, sequence comparison, recombinant expression of His6-tagged enzyme in Escherichia coli strain BL21(DE3) [Streptomyces sp.]
Purification: recombinant His6-tagged enzyme from Escherichia coli strain BL21(DE3) by nickel affinity chromatography [Streptomyces sp.]
Names used: 4-guanidinobutyramide hydrolase [Streptomyces sp.]; Azl13 [Streptomyces sp.]

Yamano, Y.; Tsuboi, K.; Hozaki, Y.; Takahashi, K.; Jin, X.H.; Ueda, N.; Wada, A. Lipophilic amines as potent inhibitors of N-acylethanolamine-hydrolyzing acid amidase (2012), Bioorg. Med. Chem., 20, 3658-3665.
Organisms: Rattus norvegicus
Substrates and products: palmitoylethanolamide + H2O -> palmitic acid + ethanolamine
Inhibitors (-): 2-(hexadecyloxy)ethanamine (70% inhibition at 0.1 mM); 2-aminoethyl decanoate (11% inhibition at 0.1 mM); 2-aminoethyl dodecanoate (26% inhibition at 0.1 mM); 2-aminoethyl hexadecanoate (50% inhibition at 0.1 mM); 2-aminoethyl tetradecanoate (54% inhibition at 0.1 mM); 2-dodecyloxy-1-ethylamine (49% inhibition at 0.1 mM); 2-tetradecyloxy-1-ethylamine (71% inhibition at 0.1 mM); 3-aminopropyl decanoate (45% inhibition at 0.1 mM); 3-aminopropyl dodecanoate (37% inhibition at 0.1 mM); 3-aminopropyl hexadecanoate (52% inhibition at 0.1 mM); 3-aminopropyl tetradecanoate (54% inhibition at 0.1 mM); 3-dodecyloxy-1-propanamine (27% inhibition at 0.1 mM); 3-hexadecyloxy-1-propanamine (16% inhibition at 0.1 mM); 3-tetradecyloxy-1-propanamine (29% inhibition at 0.1 mM); dodecyl 2-aminoacetate (66% inhibition at 0.1 mM); dodecyl 3-aminopropanoate (27% inhibition at 0.1 mM); hexadecyl 2-aminoacetate (29% inhibition at 0.1 mM); hexadecylamine; hexadecyltrimethylammonium chloride; N-(2-oxo-3-oxetanyl)amide inhibitor synthesis and evaluation, overview. No inhibition by N-pentadecylcyclohexanecarboxamide; pentadecyl 2-aminoacetate (56% inhibition at 0.1 mM); pentadecyl 3-aminopropanoate (27% inhibition at 0.1 mM); pentadecylamine; tetradecyl 2-aminoacetate (84% inhibition at 0.1 mM); tetradecylamine; tridecyl 2-aminoacetate (89% inhibition at 0.1 mM); tridecyl 3-aminopropanoate (27% inhibition at 0.1 mM); undecylamine
IC50: 0.0075 mM for pentadecylamine (pH 5.0, 37°C); 0.0118 mM for tridecyl 2-aminoacetate (pH 5.0, 37°C)
Source tissue: lung
pH optimum: 5 (assay at)
Temperature optimum: 37 °C (assay at)
Application: drug development (the enzyme may be another attractive drug target)
Names used: N-acylethanolamine-hydrolyzing acid amidase; NAAA; NAE-hydrolyzing acid amidase

Bhatia, R.; Bhatia, S.; Kumar, V.; Bhalla, T. Bi-substrate kinetic analysis of acyl transfer activity of purified amidase from Pseudomonas putida BR-1 (2015), Catal. Lett., 145, 1033-1040.
Organisms: Pseudomonas putida, Pseudomonas putida BR-1
Protein: isolated from rhizosphere of cyanogenic plant Circium vulgare [Pseudomonas putida, Pseudomonas putida BR-1]
Substrates and products: the enzyme also shows acyl transfer activity, ATA, forming nicotinyl hydroxamic acid and ammonia from nicotinamide and hydroxylamine, kinetics and substrate specificity, detailed overview. The acyl transfer activity of the amidase from Pseudomonas putida BR-1 rapidly catalyzes the biotransformation of short chain amides, i.e. acetamide and propionamide. Unsaturated amides, i.e. acrylamide and methacrylamide act as good substrates while amides having bulky side chain, i.e. L-tryptophanamide and DL-phenylglycinamide are poor substrates [Pseudomonas putida, Pseudomonas putida BR-1]
Function: evolution (the enzyme is a member of the nitrilase superfamily) [Pseudomonas putida]
Subunits: dimer (1 * 55000, alpha-subunit, + 1 * 48000, beta-subunit, SDS-PAGE) [Pseudomonas putida]
Molecular weight: 48000 Da (1 * 55000, alpha-subunit, + 1 * 48000, beta-subunit, SDS-PAGE) [Pseudomonas putida]; 55000 Da (1 * 55000, alpha-subunit, + 1 * 48000, beta-subunit, SDS-PAGE) [Pseudomonas putida]; 128000 Da (native PAGE) [Pseudomonas putida]
pH optimum: 7.5 (acyl transfer activity) [Pseudomonas putida]
Temperature optimum: 50 °C (acyl transfer activity) [Pseudomonas putida]
Purification: native enzyme 2.9fold by ammonium sulfate fractionation, gel filtration, and anion exchange chromatography [Pseudomonas putida]
Application: synthesis (the enzyme enzyme has very high potential for biotransformation of N-substituted aromatic amides and for the production of a variety of hydroxamic acids) [Pseudomonas putida]

Mehta, P.; Bhatia, S.; Bhatia, R.; Bhalla, T. Purification and characterization of a novel thermo-active amidase from Geobacillus subterraneus RL-2a (2013), Extremophiles, 17, 637-648.
Organisms: Geobacillus subterraneus, Geobacillus subterraneus RL-2a
Protein: isolated from Manikaran thermal spring (Himachal Pradesh, India) [Geobacillus subterraneus, Geobacillus subterraneus RL-2a]
Substrates and products: benzamide + H2O -> benzoate + NH3 [Geobacillus subterraneus]; butyramide + H2O -> butyrate + NH3 (high activity) [Geobacillus subterraneus]; cyanoacetamide + H2O -> cyanoacetate + NH3 (low activity) [Geobacillus subterraneus]; formamide + H2O -> formate + NH3 [Geobacillus subterraneus, Geobacillus subterraneus RL-2a]; isobutyramide + H2O -> isobutyrate + NH3 (high activity) [Geobacillus subterraneus, Geobacillus subterraneus RL-2a]; isonicotinamide + H2O -> isonicotinate + NH3 [Geobacillus subterraneus]; L-leucinamide + H2O -> L-leucine + NH3 [Geobacillus subterraneus, Geobacillus subterraneus RL-2a]; lactamide + H2O -> lactate + NH3 [Geobacillus subterraneus]; methacrylamide + H2O -> methacrylate + NH3 [Geobacillus subterraneus]; glycinamide, malonamide, acetamide, and acrylamide are poor substrates, while urea, mandelamide, N-methylacetamide, and thioacetamide are no substrates, substrate specificity, overview [Geobacillus subterraneus, Geobacillus subterraneus RL-2a]; nicotinamide + H2O -> nicotinate + NH3 (reaction of EC 3.5.1.19, nicotinamidase) [Geobacillus subterraneus]; prolinamide + H2O -> proline + NH3 [Geobacillus subterraneus]; propainamide + H2O -> ? + NH3 (high activity) [Geobacillus subterraneus]; propionamide + H2O -> propionate + NH3 (best substrate) [Geobacillus subterraneus]; sulfanilamide + H2O -> sulfanilate + NH3 [Geobacillus subterraneus]; valeramide + H2O -> valerate + NH3 (high activity) [Geobacillus subterraneus, Geobacillus subterraneus RL-2a]
Activators (+): presence of mid-chain aliphatic and amino acid amides enhances the enzymatic activity [Geobacillus subterraneus]
Inhibitors (-): Ag+ (complete inhibition at 1 mM) [Geobacillus subterraneus]; Ba2+ (11% inhibition at 1 mM) [Geobacillus subterraneus]; Ca2+ (10% inhibition at 1 mM) [Geobacillus subterraneus]; Co2+ (9% inhibition at 1 mM) [Geobacillus subterraneus]; Cu2+ (28.5% inhibition at 1 mM) [Geobacillus subterraneus]; DTT (21% inhibition at 1 mM) [Geobacillus subterraneus]; EDTA (21% inhibition at 1 mM) [Geobacillus subterraneus]; Fe3+ (87% inhibition at 1 mM) [Geobacillus subterraneus]; Hg2+ (complete inhibition at 1 mM) [Geobacillus subterraneus]; Mg2+ (53% inhibition at 1 mM) [Geobacillus subterraneus]; Mn2+ (12% inhibition at 1 mM) [Geobacillus subterraneus]; Na+ (17% inhibition at 1 mM) [Geobacillus subterraneus]; Pb2+ (8% inhibition at 1 mM) [Geobacillus subterraneus]; PEG (8% inhibition at 1 mM) [Geobacillus subterraneus]; PMSF (87.5% inhibition at 1 mM) [Geobacillus subterraneus]; Zn2+ (11% inhibition at 1 mM) [Geobacillus subterraneus]
KM: MichaelisMenten kinetics [Geobacillus subterraneus]; 6.02 mM for nicotinamide (pH 6.5, 70°C) [Geobacillus subterraneus]
Specific activity: 48.66 µmol/min/mg (purified native enzyme, pH 6.5, 70°C, substrate nicotinamide) [Geobacillus subterraneus]
Function: evolution (peptide sequences determination by MALDI-TOF analysis reveals 97% similarity with that of glutamyl-tRNA(Gln) amidotransferase subunit A (Geobacillus kaustophilus HTA426) and amidase of Geobacillus sp. C56-T3, also 68% similarity to amidase of Geobacillus sp. Y412MC61) [Geobacillus subterraneus]; the enzyme is a wide-spectrum thermostable amidase [Geobacillus subterraneus]
Source tissue: constitutive enzyme [Geobacillus subterraneus]
Subunits: trimer (3 * 37000, SDS-PAGE) [Geobacillus subterraneus]
Molecular weight: 37000 Da (3 * 37000, SDS-PAGE) [Geobacillus subterraneus]; 111000 Da (gel filtration) [Geobacillus subterraneus]
pH optimum: 6.5 [Geobacillus subterraneus]
pH range: 4.5-11.5 (activity range) [Geobacillus subterraneus]
Temperature optimum: 70 °C [Geobacillus subterraneus]
Temperature range: 40-90 °C (activity range) [Geobacillus subterraneus]
Thermal stability: 70 °C (purified native enzyme, half-life is 354 min) [Geobacillus subterraneus]
Organic solvents: Acetone (5-10% activity remaining at 5-10% acetone after 15 min) [Geobacillus subterraneus]; benzene (70-80% activity remaining at 5-10% benzene after 15 min) [Geobacillus subterraneus]; Butanol (15-25% activity remaining at 5-10% butanol after 15 min) [Geobacillus subterraneus]; CCl4 (80-90% activity remaining at 5-10% CCl4 after 15 min) [Geobacillus subterraneus]; dimethyl sulfoxide (35-40% activity remaining at 5-10% DMSO after 15 min) [Geobacillus subterraneus]; Ethanol (15% activity remaining at 5-10% ethanol after 15 min) [Geobacillus subterraneus]; Ethylene glycol (60-70% activity remaining at 5-10% ethylene glycol after 15 min) [Geobacillus subterraneus]; propanol (20-25% activity remaining at 5-10% propanol after 15 min) [Geobacillus subterraneus]; toluene (90% activity remaining at 10% toluene after 15 min) [Geobacillus subterraneus]
Cloning: constitutive enzyme [Geobacillus subterraneus]
Purification: native enzyme 52.04fold to homogeneity by heat treatment, ammonium sulfate fractionation, anion exchange chromatography, and gel filtration [Geobacillus subterraneus]

Kant, B.; Kant, B.; Kumar, M.; Chand, B. Production and characterization of acyl transfer activity of amidase from Alcaligenes sp. MTCC 10674 for synthesis of hydroxamic acids (2013), J. Microb. Biochem. Technol., 5, 1-5.
Organisms: Alcaligenes sp., Alcaligenes sp. MTCC 10674
Protein: isolated as a nitrile degrading bacterium from the soil [Alcaligenes sp., Alcaligenes sp. MTCC 10674]
Substrates and products: the amidase of the organism exhibits dual activity i.e. hydrolase as well as acyl transfer. The acyl transfer activity of amidase forms an hydroxamate and ammonia from an amide and hydroxylamine and shows broader substrate affinity ranging from a variety of aliphatic amides (formamide, acetamide, propanamide etc.) to aromatic amides (benzamide, mandelamide, nicotinamide etc.) along with hydroxylamine for the biotransformation of these amides into corresponding hydroxamic acid, substrate specificity, overview [Alcaligenes sp., Alcaligenes sp. MTCC 10674]
Thermal stability: 50-60 °C (quite stable at 50°C with t1/2 of 8 h, at 60°C t1/2 is 90 min) [Alcaligenes sp.]
Application: synthesis (the acyl transfer activity of the enzyme can be used for the synthesis of variety of hydroxamic acids. Optimization of physiochemical parameters result into 30fold increase in the acyl transfer activity of amidase. The acyl transfer activity of amidase of Alcaligenes sp. MTCC 10674 under high temperature condition makes of potential application in developing a bioprocess for the production of variety of aliphatic and aromatic hydroxamic acid) [Alcaligenes sp.]

Wang, J.; Zhu, Y.; Zhao, G.; Zhu, J.; Wu, S. Characterization of a recombinant (+)-gamma-lactamase from Microbacterium hydrocarbonoxydans which provides evidence that two enantiocomplementary gamma-lactamases are in the strain (2015), Appl. Microbiol. Biotechnol., 99, 3069-3080.
Organisms: Microbacterium hydrocarbonoxydans
Protein: A0A077AY47, E3SVS0 (A0A077AY47: additionally acts as isochorismatase, EC 3.3.2.1 and as (+)-gamma-lactamase; E3SVS0: additionally acts as as (+)-gamma-lactamase)
Substrates and products: (R)-lactamide + H2O -> lactate + NH3 (about 30% of the activity with (S)-lactamide); (S)-lactamide + H2O -> lactate + NH3; (S)-lactamide + H2O -> lactate + NH3 (about 35% of the activity with propionamide); acetamide + H2O -> acetate + NH3 (about 10% of the activity with propionamide); acetamide + H2O -> acetate + NH3 (about 25% of the activity with (S)-lactamide); propionamide + H2O -> propionic acid + NH3; propionamide + H2O -> propionic acid + NH3 (about 50% of the activity with (S)-lactamide); R-lactamide + H2O -> lactate + NH3 (about 65% of the activity with propionamide)
Variants: C118A (complete loss of activity); D9A (complete loss of activity); H51A (complete loss of activity); K84A (9% decrease in activity compared to wild-type); Q11A (20% decrease in activity compared to wild-type)
Subunits: dimer (2 * 19700, calculated, 2 * 20000, SDS-PAGE)
Molecular weight: 19700 Da (2 * 19700, calculated, 2 * 20000, SDS-PAGE); 20000 Da (2 * 19700, calculated, 2 * 20000, SDS-PAGE); 39000 Da (gel filtration); 40000 Da (PAGE)
pH optimum: 8
Temperature optimum: 60 °C
pH stability: 6-10 (stable within)
Thermal stability: 60 °C (30 min, 38% reidual activity)
Names used: mHG; Mhpg

Li, H.; Zhu, S.; Zheng, G. Promiscuous (+)-gamma-lactamase activity of an amidase from nitrile hydratase pathway for efficient synthesis of carbocyclic nucleosides intermediate (2018), Bioorg. Med. Chem. Lett., 28, 1071-1076 .
Organisms: Rhodococcus erythropolis, Rhodococcus erythropolis R4
Substrates and products: acetamide + H2O -> acetate + NH3 [Rhodococcus erythropolis, Rhodococcus erythropolis R4]; acrylamide + H2O -> acrylate + NH3 [Rhodococcus erythropolis, Rhodococcus erythropolis R4]; benzamide + H2O -> benzoate + NH3 [Rhodococcus erythropolis, Rhodococcus erythropolis R4]; propionamide + H2O -> propionate + NH3 [Rhodococcus erythropolis, Rhodococcus erythropolis R4]
KM: 1.03 mM for Benzamide (pH and temperature not specified in the publication) [Rhodococcus erythropolis]; 19 mM for acetamide (pH and temperature not specified in the publication) [Rhodococcus erythropolis]; 24.1 mM for Acrylamide (pH and temperature not specified in the publication) [Rhodococcus erythropolis]; 34.2 mM for Propionamide (pH and temperature not specified in the publication) [Rhodococcus erythropolis]
kcat: 2.1 s-1 for Acrylamide (pH and temperature not specified in the publication) [Rhodococcus erythropolis]; 20.2 s-1 for acetamide (pH and temperature not specified in the publication) [Rhodococcus erythropolis]; 155.2 s-1 for Propionamide (pH and temperature not specified in the publication) [Rhodococcus erythropolis]; 157.7 s-1 for Benzamide (pH and temperature not specified in the publication) [Rhodococcus erythropolis]
kcat/KM: 0.087 mM-1 s-1 for Acrylamide (pH and temperature not specified in the publication) [Rhodococcus erythropolis]; 1.14 mM-1 s-1 for acetamide (pH and temperature not specified in the publication) [Rhodococcus erythropolis]; 4.54 mM-1 s-1 for Propionamide (pH and temperature not specified in the publication) [Rhodococcus erythropolis]; 153.5 mM-1 s-1 for Benzamide (pH and temperature not specified in the publication) [Rhodococcus erythropolis]
Function: metabolism (the enzyme is involved in the nitrile hydratase pathway) [Rhodococcus erythropolis]
pH optimum: 9 [Rhodococcus erythropolis]
Temperature optimum: 60 °C [Rhodococcus erythropolis]
Thermal stability: 50 °C (1 h, the enzyme maintains 100% of its original activity when incubated for 1 h) [Rhodococcus erythropolis]
Cloning: overexpression in Escherichia coli BL21(DE3) [Rhodococcus erythropolis]